Xyloglucan Degradation

ModelSEED biochemistry holds 16 reactions in this class.

Broader classes: Polysaccharide Degradation; Polymeric Compound Degradation; Glycan Pathways; Carbohydrate Degradation; Degradation/Utilization/Assimilation

Pathways whose reactions all fall in this class (3):
- xyloglucan degradation I (endoglucanase) (1 reactions)
- xyloglucan degradation II (exoglucanase) (14 reactions)
- xyloglucan degradation III (cellobiohydrolase) (1 reactions)